# velzatinib
Type: synthetic organic

Targets:
- colony stimulating factor 1 receptor [CSF1R] (inhibitor, inhibition; pIC50 8.3; human; PMID 36728508)
- KIT proto-oncogene, receptor tyrosine kinase [KIT] (inhibitor, inhibition; pIC50 7.4; human; PMID 36728508)
- platelet derived growth factor receptor alpha [PDGFRA] (inhibitor, inhibition; pIC50 7.3; human; PMID 36728508)
- platelet derived growth factor receptor beta [PDGFRB] (inhibitor, inhibition; pIC50 8.6; human; PMID 36728508)